A compound

[Properties]
- Formula: C48H84N2O27P2(C5H8)n

[Reactions]
- GDP-mannose + beta-D-Mannosyldiacetylchitobiosyldiphosphodolichol <=> GDP + this compound (R05002, EC 2.4.1.132)

[Pathways]
- N-Glycan biosynthesis (map00510)
- Metabolic pathways (map01100)

[Classification]
- Lipids > PR  Prenol lipids > PR03 Polyprenols > PR0309 Dolichol diphosphates

The compound described above: alpha-D-Mannosyl-beta-D-mannosyl-diacetylchitobiosyldiphosphodolichol
KEGG compound C05861
Also called: alpha-1,3-D-Mannosyl-beta-1,4-D-mannosylchitobiosyldiphosphodolichol; Man-alpha1->3Man-beta1->4GlcNAc-beta1->4GlcNAc-PP-Dol

[Comment]
- Same as: G00004

[Cross-references]
- PubChem: 8154
- ChEBI: 28067
